enviPath rule aliphatic Methyl [H1] > primary Alcohol: [#6:1]([H])([H])([H])[#6;AH1:4]([H])>>[#6;A:4]([H])[#6:1]([H])([H])-[#8]

[#6:1]([H])([H])([H])[#6;AH1:4]([H])
[$([H]O[#6;H2])]
[#6;A:4]([H])[#6:1]([H])([H])-[#8]